Organism: Homo sapiens
Source: DIANA-TarBase

Experimentally supported targets (313):
PPIF, THBS1, MTF1, SNX5, MSH6, PUS7L, RPL7L1, TCF20, SCG5, TNRC6A, MCM2, PNRC2, RIOK1, UBE2Z, COPS2, IREB2, PKP4, DOCK10, SPRY4, ZNF724, PALM2AKAP2, RNF111, CUL3, SET, ASXL1,
SLTM, OTUD1, NFIX, PTEN, PHF3, MTMR10, NNT, SEC23A, ZNF43, EIF3E, H2BC21, HAS2, ZNF100, ARPC1A, ELF2, CDC27, KLF10, C9orf85, WNK1, TMEM87B, LCOR, PUM1, ZNF273, GFPT1, ZNF267,
NEDD4, ZNF85, MAP2K3, ARL6IP1, ZNF37A, SPATA7, ATP5MC2, ZNF606, HSPH1, PTP4A2, NFAT5, EIF4A2, RAPGEF2, ZNF138, C2CD4A, ELAVL1, IPPK, EIF3M, ZNF761, LANCL1, TGFBR3, LDAH, LPP, ADNP, NRDC,
ZNF765, TET3, DYRK3, FBN2, MANF, TOMM22, CSGALNACT2, ZNF493, C12orf76, MYOF, HMGB2, ZNF506, EIF4G3, DENND4A, SIM2, BCAT1, HNRNPM, PHF10, GNAI3, SMAD5, LRP12, PBRM1, MYO1D, BTBD7, KDM5B,
CNN2, GXYLT1, ZNF655, ZNF253, COL6A1, ZNF714, SCPEP1, ZNF117, MYL12B, WDR48, NOL11, ZNF92, ECPAS, ZNF429, DUSP5, TMED2, SYNE2, SH3BP4, ZNF420, ZNF708, DYNLL1, MCL1, VKORC1L1, TP53BP1, UBR4,
PPP4R1, ZNF716, ZNF626, TM9SF3, ZNF736, ZC3H6, CMIP, JMJD6, PALLD, SS18, ZNF189, GBE1, GOLGA4, TBC1D14, ZNF93, ZNF107, ZNF195, STK24, DNAJC30, ANKRD42, ZNF431, GET1, TRIB1, ZNF718, SPATA13,
ZNF682, RO60, PALS2, IPO5, KHSRP, RNF213, MEIS1, ADCY9, ZNF181, SACS, TMOD2, LASP1, RTN3, MARCKSL1, CRBN, TMEM200A, WAC, ZBTB34, IRF2, DSEL, PHIP, TRPC3, UFD1, CCNI, TMEM170A,
ZNF254, ZCCHC2, TUBB4B, DNAJB5, ZNF91, CCNG1, HSP90B1, TSC22D2, TNPO1, MAPK9, ZNF728, SLC71A2, ITGB1, EPAS1, RBBP6, CFAP97, RIC8B, FAM47E-STBD1, NRP2, UQCR10, TTI1, LMNB1, LPIN2, ERO1B, HSF2,
MFSD6, ELL2, ZNF430, TNFAIP3, GCC2, APAF1, ERH, DNAJC3, PRPF4, CDC73, CXCL12, KIF16B, ST3GAL5, HOXA9, MID1IP1, ZNF675, FOSB, ACER3, ZNF676, SLC4A4, DYNLT3, PARP14, ITPRIP, AHNAK, SESN2,
CHGB, HNRNPA2B1, VCPKMT, LDHB, STARD7, YES1, ANKRD17, PJA2, RNF115, SUCO, ZNF462, SLC4A7, MT2A, C6orf62, TNKS, PNRC1, CADPS, DYNC2LI1, RUFY2, SNRNP200, TRIP4, KCNK3, EIF1, MIDN, PARD3,
NUFIP2, POLR2A, RFFL, SRRM2, CAMK2N1, LRIG1, TNRC6B, TJP2, ZNF595, MAGI3, FXYD6, TICRR, ZNF608, ATP5MG, FUT4, ZNF23, ANKRD12, MAPK6, EXOC8, ZNF66, NDRG4, PXDN, ZNF141, FBXO10, ADAT1,
ADAM22, TOMM70, RNF8, RAB14, NDUFA3, SERINC3, B4GAT1, SETD2, ATXN7L3B, CFAP90, CEBPZ, TJP1, TOX3, STX17, CPSF4, PRDX3, DCP2, RAPH1, UGP2, ATP5F1E, TRIM33, ANPEP, GZF1, ATP13A3, ZBTB18,
FTH1, MRPS35, TRIP12, SLIT2, CDH1, WDR17, WBP2, CHD9, ZNF208, PRPH2, FBXO25, ZNF680, NOL4L

microRNA: hsa-miR-130a-5p
